# Algenpantucel-L (USAN)
KEGG drug D10351

[Properties]
* Type: Cellular therapy product

[Efficacy]
* Antineoplastic

[Comment]
* Treatment of pancreatic cancer

[Cross-references]
* PubChem: 172232444
* » Japanese version   » Back
